Protoporphyrin-IX biosynthesis in Mycobacterium bovis (strain BCG / Tokyo 172 / ATCC 35737 / TMC 1019)

Class: Porphyrin-containing compound metabolism

Sub-pathway: 5-aminolevulinate from L-glutamyl-tRNA(Glu)
Step 1 of 2: Glutamyl-tRNA reductase, gene hemA (JTY_0522), UniProt C1AKI9, EC 1.2.1.70
  (S)-4-amino-5-oxopentanoate + tRNA(Glu) + NADP(+) = L-glutamyl-tRNA(Glu) + NADPH + H(+) [RHEA:12344]
  Evidence for the pathway: by sequence model
Step 2 of 2: Glutamate-1-semialdehyde 2,1-aminomutase, gene hemL (JTY_0537), UniProt C1AKK4, EC 5.4.3.8
  (S)-4-amino-5-oxopentanoate = 5-aminolevulinate [RHEA:14265]
  Cofactors: pyridoxal 5'-phosphate
  Location: Cytoplasm
  Evidence for the pathway: by sequence model

Sub-pathway: coproporphyrinogen-III from 5-aminolevulinate
Step 2 of 4: Porphobilinogen deaminase, gene hemC (JTY_0523), UniProt C1AKJ0, EC 2.5.1.61
  4 porphobilinogen + H2O = hydroxymethylbilane + 4 NH4(+) [RHEA:13185]
  Cofactors: dipyrromethane
  Function: Tetrapolymerization of the monopyrrole PBG into the hydroxymethylbilane pre-uroporphyrinogen in several discrete steps.
  Evidence for the pathway: by sequence model
Step 4 of 4: Uroporphyrinogen decarboxylase, gene hemE (JTY_2685), UniProt C1AFD7, EC 4.1.1.37
  uroporphyrinogen III + 4 H(+) = coproporphyrinogen III + 4 CO2 [RHEA:19865]
  Location: Cytoplasm
  Function: Catalyzes the decarboxylation of four acetate groups of uroporphyrinogen-III to yield coproporphyrinogen-III.
  Evidence for the pathway: by sequence model
